MNXR181211: alcohol dehydrogenase [NAD(P)+]

Reaction: NADH + H(+) + Phellandral = (1R,2S,4R)-borneol + NAD(+)
Mass and charge balanced.
Compounds:
- NADH (MNXM10; chebi:57945), C21H27N7O14P2, charge -2, SMILES NC(=O)C1=CN([C@@H]2O[C@H](COP(=O)([O-])OP(=O)([O-])OC[C@H]3O[C@@H](N4C=NC5=C4N=CN=C5N)[C@H](O)[C@@H]3O)[C@@H](O)[C@H]2O)C=CC1
- H(+) (MNXM1; mnx:PROTON), H, charge 1, SMILES [H+]
- Phellandral (MNXM74856; chebi:167401), C10H16O, charge 0, SMILES CC(C)C1CC=C(C=O)CC1
- (1R,2S,4R)-borneol (MNXM733357; chebi:15393), C10H18O, charge 0, SMILES CC1(C)[C@@H]2CC[C@@]1(C)[C@@H](O)C2
- NAD(+) (MNXM8; chebi:57540), C21H26N7O14P2, charge -1, SMILES NC(=O)C1=CC=C[N+]([C@@H]2O[C@H](COP(=O)([O-])OP(=O)([O-])OC[C@H]3O[C@@H](N4C=NC5=C4N=CN=C5N)[C@H](O)[C@@H]3O)[C@@H](O)[C@H]2O)=C1
EC numbers: 1.1.1.71 (alcohol dehydrogenase [NAD(P)(+)])

The same reaction in each source database:
- ModelSEED rxn35875 (alcohol dehydrogenase [NAD(P)+]; ALCOHOL-DEHYDROGENASE-NADP+-RXN.c.metaexp.CPD-12467_CPD-1903_NAD_NADH; alcohol dehydrogenase [NAD(P)]; alcohol:NAD(P)+ oxidoreductase; aldehyde reductase (NADPH/NADH); retinal reductase): NAD + d-Borneol = NADH + H+ + 4-isopropylcyclohexenecarbaldehyde
